12 reactions in ModelSEED biochemistry, ordered through shared intermediates.

1. NADPH + O2 + L-Valine => H2O + NADP + N-hydroxy-L-valine
  valine N-monooxygenase, rxn24036
2. NADPH + O2 + H+ + N-hydroxy-L-valine => H2O + NADP + N,N-dihydroxy-L-valine
  CYP79D2, rxn24038
3. H+ + N,N-dihydroxy-L-valine => H2O + CO2 + Isobutyraldehyde oxime
  N,N-dihydroxy-L-valine carboxy-lyase, rxn24040
4. Isobutyraldehyde oxime <=> (Z)-2-methylpropanal-oxime
  2-methylpropanal-oxime cis-trans isomerase, rxn24042; dG'0 0.0 +/- 0.0 kcal/mol (eQuilibrator)
5. NADPH + (Z)-2-methylpropanal-oxime => H2O + NADP + H+ + Isobutyronitrile
  RXN-5081.c, rxn24044; EC 1.14.13.-
6. NADPH + O2 + H+ + Isobutyronitrile => H2O + NADP + Acetone cyanhydrin
  RXN-5082.c, rxn24045; EC 1.14.13.-
7. Acetone cyanhydrin + UDP-GLUCOSE <=> UDP + H+ + Linamarin
  uridine diphosphoglucose-ketone glucosyltransferase, rxn20039; EC 2.4.1.63
8. UDP + H+ + Linamarin <=> UDP-glucose + Acetone cyanhydrin
  UDPglucose:2-hydroxy-2-methylpropanenitrile beta-D-glucosyltransferase, rxn02589; EC 2.4.1.63
9. O2 + L-Valine + Reduced flavin <=> H2O + 2 H+ + Flavin + N-hydroxy-L-valine
  CYP79D2, rxn45689
10. O2 + Reduced flavin + N-hydroxy-L-valine <=> H2O + H+ + Flavin + N,N-dihydroxy-L-valine
  CYP79D2, rxn45599
11. (Z)-2-methylpropanal-oxime => H2O + Isobutyronitrile
  unnamed reaction, rxn41886
12. O2 + Isobutyronitrile + Reduced flavin <=> H2O + H+ + Acetone cyanhydrin + Flavin
  unnamed reaction, rxn48420

Name of this MetaCyc pathway: linamarin biosynthesis
Classes: Cyanogenic Glucoside Biosynthesis; Nitrogen-Containing Glucoside Biosynthesis; Nitrogen-Containing Secondary Compound Biosynthesis; Secondary Metabolite Biosynthesis
Contained in: superpathway of linamarin and lotaustralin biosynthesis